colupulone and cohumulone biosynthesis (MetaCyc pathway; reactions matched in BKMS-react)

1. isobutyryl-CoA + 3 malonyl-CoA = 4 CoA + 3 CO2 + phlorisobutyrophenone
   enzyme: phloroisovalerophenone synthase (EC 2.3.1.156); 2,4,6-trihydroxybenzophenone synthase (EC 2.3.1.220)
   note: natural substrates
   ids: MetaCyc RXN-7805; BRENDA BR52116
2. ATP + isobutyrate + CoA = AMP + diphosphate + isobutyryl-CoA
   enzyme: acetate-CoA ligase (EC 6.2.1.1) [Homo sapiens ACSS1, ACSS2, ACSS3, DIP2A; Mus musculus Acss1, Acss2, Acss3, Dip2a; Saccharomyces cerevisiae S288C ACS1, ACS2; Escherichia coli K-12 acs; Arabidopsis thaliana ACS, AAE7; Bacillus subtilis subsp. subtilis str. 168 acsA]; medium-chain acyl-CoA ligase (EC 6.2.1.2) [Homo sapiens ACSM2A, ACSM2B, ACSF2, ACSL3, ACSL6, ACSM1, ACSM3, ACSM4, ACSM5, ACSM6; Mus musculus Acsf2, Acsl3, Acsl6, Acsm1, Acsm2, Acsm3, Acsm4, Acsm5; Arabidopsis thaliana AAE11, AAE7]; 3-(methylthio)propionyl-CoA ligase (EC 6.2.1.44)
   note: natural substrates
   ids: MetaCyc RXN-18447; BRENDA BS195
3. dimethylallyl diphosphate + phlorisobutyrophenone = diphosphate + 2-methyl-1-[2,4,6-trihydroxy-3-(3-methylbut-2-en-1-yl)phenyl]propan-1-one
   enzyme: 2-acylphloroglucinol 4-prenyltransferase (EC 2.5.1.136)
   note: natural substrates
   ids: MetaCyc RXN-7812; BRENDA BS438323
4. dimethylallyl diphosphate + 2-methyl-1-[2,4,6-trihydroxy-3-(3-methylbut-2-en-1-yl)phenyl]propan-1-one = diphosphate + deoxycohumulone
   enzyme: 2-acyl-4-prenylphloroglucinol 6-prenyltransferase (EC 2.5.1.137)
   note: natural substrates
   ids: MetaCyc RXN-7813; BRENDA BS439498
5. prenyl diphosphate + deoxycohumulone = diphosphate + colupulone
   enzyme: 2-acyl-4-prenylphloroglucinol 6-prenyltransferase (EC 2.5.1.137)
   note: natural substrates
   ids: MetaCyc RXN-18449
6. deoxycohumulone + dioxygen + reduced two electron carrier = cohumulone + H2O + oxidized electron carrier
   enzyme:  (EC 1.14.99.M4)
   note: natural substrates, generic
   ids: MetaCyc RXN-7809
Gene names in square brackets are Swiss-Prot proteins with that EC number.